WNT9A (wingless-type MMTV integration site family, member 9A)
Signalling relations curated in SPIKE. Organism: Homo sapiens.

Member of: WNT (family)